L-Valyl-tRNA(Val) (cpd12133) in ModelSEED biochemistry

formula C25H37N6O17P2R2, charge -1, mass 351.0

KEGG C02554; BiGG valtrna

Formed in:
- Protein <=> L-Valyl-tRNA(Val) (rxn05786)
- ATP + L-Valine + tRNA(Val) <=> PPi + AMP + H+ + L-Valyl-tRNA(Val) (rxn06449, EC 6.1.1.9)
Consumed in:
- 4.2 ATP + 0.05 L-Lysyl-tRNA + 0.13 L-Alanyl-tRNA + 0.07 L-Leucyl-tRNA + 0.03 L-Arginyl-tRNA + 0.04 Gln-tRNA(Gln) + 0.2 Glycyl-tRNA(Gly) + 0.02 L-Methionyl-tRNA + 0.04 L-Seryl-tRNA(Ser) + 0.08 L-Valyl-tRNA(Val) + 0.04 L-Prolyl-tRNA(Pro) + 0.02 L-Tyrosyl-tRNA(Tyr) + 0.04 L-Aspartyl-tRNA(Asp) + 0.04 L-Glutamyl-tRNA-Glu + 0.01 L-Histidyl-tRNA(His) + 0.05 L-Threonyl-tRNA(Thr) + 0.02 L-Cysteinyl-tRNA(Cys) + 0.05 L-Isoleucyl-tRNA(Ile) + 0.04 Asn-tRNA(Asn) + 0.02 L-Phenylalanyl-tRNA(Phe) + 0.01 L-Tryptophanyl-tRNA(Trp) <=> 4.2 ADP + 4.2 Phosphate + 0.0988 Protein + 0.02 tRNA(Tyr) + 0.13 tRNA(Ala) + 0.03 tRNA(Arg) + 0.04 tRNA(Asn) + 0.04 tRNA(Asp) + 0.02 tRNA(Cys) + 0.04 tRNA(Gln) + 0.04 tRNA-Glu + 0.2 tRNA(Gly) + 0.01 tRNA(His) + 0.05 tRNA(Ile) + 0.07 tRNA(Leu) + 0.05 tRNA(Lys) + 0.02 tRNA(Met) + 0.02 tRNA(Phe) + 0.04 tRNA(Pro) + 0.04 tRNA(Ser) + 0.05 tRNA(Thr) + 0.01 tRNA(Trp) + 0.08 tRNA(Val) (rxn12192)
- 19974 H2O + 19944 GTP + 1083 L-Alanyl-tRNA + 777 L-Leucyl-tRNA + 449 L-Arginyl-tRNA + 524 Gln-tRNA(Gln) + 934 Glycyl-tRNA(Gly) + 257 L-Methionyl-tRNA + 598 L-Seryl-tRNA(Ser) + 596 L-Valyl-tRNA(Val) + 436 L-Prolyl-tRNA(Pro) + 253 L-Tyrosyl-tRNA(Tyr) + 660 L-Aspartyl-tRNA(Asp) + 612 L-Glutamyl-tRNA-Glu + 177 L-Histidyl-tRNA(His) + 566 L-Threonyl-tRNA(Thr) + 107 L-Cysteinyl-tRNA(Cys) + 506 L-Isoleucyl-tRNA(Ile) + 507 Asn-tRNA(Asn) + 330 L-Phenylalanyl-tRNA(Phe) + 125 L-Tryptophanyl-tRNA(Trp) + 505 L-Lysine-tRNA (Lys) <=> 19944 Phosphate + 19944 GDP + 28346 H+ + 253 tRNA(Tyr) + 1083 tRNA(Ala) + 449 tRNA(Arg) + 507 tRNA(Asn) + 660 tRNA(Asp) + 107 tRNA(Cys) + 524 tRNA(Gln) + 612 tRNA-Glu + 934 tRNA(Gly) + 177 tRNA(His) + 506 tRNA(Ile) + 777 tRNA(Leu) + 505 tRNA(Lys) + 257 tRNA(Met) + 330 tRNA(Phe) + 436 tRNA(Pro) + 598 tRNA(Ser) + 566 tRNA(Thr) + 125 tRNA(Trp) + 596 tRNA(Val) + protein for shewanella MR-1 (aerobic growth) (rxn13742)
- L-Valyl-tRNA(Val) <=> tRNA(Val) + L-Valine_biomass (rxn31121)
- L-Valyl-tRNA(Val) <=> tRNA(Val) + C00183_biomass (rxn31613)